mapk10 (ZFIN:ZDB-GENE-051120-117)
Organism: Danio rerio
Type: Gene Ontology causal activity model

Annotated activities:
- mapk10 acts causally upstream of or within liver development [PMID 23813869]
- mapk10 acts causally upstream of or within enteric nervous system development [PMID 27902697]